Ligand: [125I]d(CH2)5[D-Tyr(Et)2,Ile4,Tyr-NH29]AVP
Type: peptide

Targets:
- V2 receptor [Avpr2] (antagonist; pKd 9.3; rat; PMID 9792651)
- V2 receptor [AVPR2] (antagonist; pKd 9.1; human; PMID 9792651)